DIPEPTIDES (cpd26871) in ModelSEED biochemistry

formula C4H6N2O3R2, charge 0; SMILES *C([NH3+])C(=O)NC(*)C(=O)[O-]

Synonyms: an aminoacyl-amino acid

MetaCyc DIPEPTIDES

Formed in:
- H2O + TRIPEPTIDES <=> Amino-Acids-20 + DIPEPTIDES (rxn18035, EC 3.4.11.4)
- Peptides <=> DIPEPTIDES (rxn18050, EC 3.4.14.1)
- H2O + General-Protein-Substrates <=> DIPEPTIDES + Peptides (rxn18052, EC 3.4.14.11)
- H2O + OLIGOPEPTIDES <=> DIPEPTIDES + Peptides (rxn18054, EC 3.4.15.5)
- H2O + POLYPEPTIDE <=> DIPEPTIDES + Peptides (rxn18055, EC 3.4.14.5)
- H2O + Tetrapeptides <=> 2 DIPEPTIDES (rxn18056, EC 3.4.14.6)
- Small-peptides <=> DIPEPTIDES (rxn21489)
- H2O [inside] + ATP [inside] + DIPEPTIDES [outside] => ADP [inside] + Phosphate [inside] + H+ [inside] + DIPEPTIDES [inside] (rxn27639, EC 7.4.2.l)
- H+ [outside] + DIPEPTIDES [outside] <=> H+ [inside] + DIPEPTIDES [inside] (rxn29154)
- H2O + Dipeptidyl-Peptidase-III-Substrates <=> H+ + DIPEPTIDES + Peptides-holder (rxn40528, EC 3.4.14.4)
- H2O + Small-peptides <=> 2 DIPEPTIDES (rxn40599, EC 3.4.11.-)
- H2O + Dipeptidyl-Peptidase-II-Substrates <=> H+ + DIPEPTIDES + Peptides-holder (rxn41622, EC 3.4.14.2)
- H2O + Dipeptidyl-Peptidase-I-Substrates <=> H+ + DIPEPTIDES + Peptides-holder (rxn41704, EC 3.4.14.1)
- H2O + Dipeptidyl-Peptidase-IV-Substrates <=> H+ + DIPEPTIDES + Peptides-holder (rxn41795, EC 3.4.14.5)
- H2O + Peptidyl-Dipeptidase-A-Substrates <=> DIPEPTIDES + Peptides-holder (rxn43613, EC 3.4.15.1)
- H2O + Peptidyl-Dipeptidase-Dcp-Substrates <=> DIPEPTIDES + Peptides-holder (rxn45974, EC 3.4.15.5)
- H2O + Peptidyl-Dipeptidase-B-Substrates <=> DIPEPTIDES + Peptides-holder (rxn48407, EC 3.4.15.4)
- H2O + a dipeptidyl-peptidase substrate <=> H+ + DIPEPTIDES + Peptides-holder (rxn60685)
Consumed in:
- H2O + DIPEPTIDES <=> 2 Amino-Acids-20 (rxn18040, EC 3.4.13.19, 3.4.13.4)
- H2O + DIPEPTIDES <=> 2 alpha-Amino acid (rxn47551, EC 3.4.13.17)